L-histidine biosynthesis in Prochlorococcus marinus (strain SARG / CCMP1375 / SS120)

Class: Amino-acid biosynthesis

Sub-pathway: L-histidine from 5-phospho-alpha-D-ribose 1-diphosphate
Step 1 of 9: ATP phosphoribosyltransferase, gene hisG (Pro_0562), UniProt Q7VD22, EC 2.4.2.17
  1-(5-phospho-beta-D-ribosyl)-ATP + diphosphate = 5-phospho-alpha-D-ribose 1-diphosphate + ATP [RHEA:18473]
  Location: Cytoplasm
  Function: Catalyzes the condensation of ATP and 5-phosphoribose 1-diphosphate to form N'-(5'-phosphoribosyl)-ATP (PR-ATP). Has a crucial role in the pathway because the rate of histidine biosynthesis seems to be controlled primarily by regulation of HisG enzymatic activity.
  Evidence for the pathway: by sequence model
Step 1 of 9: ATP phosphoribosyltransferase regulatory subunit, gene hisZ (Pro_0936), UniProt Q7VC06
  Location: Cytoplasm
  Function: Required for the first step of histidine biosynthesis. May allow the feedback regulation of ATP phosphoribosyltransferase activity by histidine.
  Evidence for the pathway: by sequence model
Step 2 of 9: Histidine biosynthesis bifunctional protein HisIE, gene hisI (Pro_0582), UniProt Q7VD07, EC 3.5.4.19, 3.6.1.31
  1-(5-phospho-beta-D-ribosyl)-ATP + H2O = 1-(5-phospho-beta-D-ribosyl)-5'-AMP + diphosphate + H(+) [RHEA:22828]
  1-(5-phospho-beta-D-ribosyl)-5'-AMP + H2O = 1-(5-phospho-beta-D-ribosyl)-5-[(5-phospho-beta-D-ribosylamino)methylideneamino]imidazole-4-carboxamide [RHEA:20049]
  Location: Cytoplasm
  Evidence for the pathway: by sequence model
Step 3 of 9: Histidine biosynthesis bifunctional protein HisIE, gene hisI (Pro_0582), UniProt Q7VD07, EC 3.5.4.19, 3.6.1.31
  1-(5-phospho-beta-D-ribosyl)-ATP + H2O = 1-(5-phospho-beta-D-ribosyl)-5'-AMP + diphosphate + H(+) [RHEA:22828]
  1-(5-phospho-beta-D-ribosyl)-5'-AMP + H2O = 1-(5-phospho-beta-D-ribosyl)-5-[(5-phospho-beta-D-ribosylamino)methylideneamino]imidazole-4-carboxamide [RHEA:20049]
  Location: Cytoplasm
  Evidence for the pathway: by sequence model
Step 4 of 9: 1-(5-phosphoribosyl)-5-[(5-phosphoribosylamino)methylideneamino] imidazole-4-carboxamide isomerase, gene hisA (Pro_0872), UniProt Q7VC70, EC 5.3.1.16
  1-(5-phospho-beta-D-ribosyl)-5-[(5-phospho-beta-D-ribosylamino)methylideneamino]imidazole-4-carboxamide = 5-[(5-phospho-1-deoxy-D-ribulos-1-ylimino)methylamino]-1-(5-phospho-beta-D-ribosyl)imidazole-4-carboxamide [RHEA:15469]
  Location: Cytoplasm
  Evidence for the pathway: by sequence model
Step 5 of 9: Imidazole glycerol phosphate synthase subunit HisF, gene hisF (Pro_0426), UniProt Q7VDF1, EC 4.3.2.10
  5-[(5-phospho-1-deoxy-D-ribulos-1-ylimino)methylamino]-1-(5-phospho-beta-D-ribosyl)imidazole-4-carboxamide + L-glutamine = D-erythro-1-(imidazol-4-yl)glycerol 3-phosphate + 5-amino-1-(5-phospho-beta-D-ribosyl)imidazole-4-carboxamide + L-glutamate + H(+) [RHEA:24793]
  Location: Cytoplasm
  Function: IGPS catalyzes the conversion of PRFAR and glutamine to IGP, AICAR and glutamate. The HisF subunit catalyzes the cyclization activity that produces IGP and AICAR from PRFAR using the ammonia provided by the HisH subunit.
  Evidence for the pathway: by sequence model
Step 5 of 9: Imidazole glycerol phosphate synthase subunit HisH, gene hisH (Pro_1140), UniProt Q7VBF5, EC 4.3.2.10, 3.5.1.2
  5-[(5-phospho-1-deoxy-D-ribulos-1-ylimino)methylamino]-1-(5-phospho-beta-D-ribosyl)imidazole-4-carboxamide + L-glutamine = D-erythro-1-(imidazol-4-yl)glycerol 3-phosphate + 5-amino-1-(5-phospho-beta-D-ribosyl)imidazole-4-carboxamide + L-glutamate + H(+) [RHEA:24793]
  L-glutamine + H2O = L-glutamate + NH4(+) [RHEA:15889]
  Location: Cytoplasm
  Function: IGPS catalyzes the conversion of PRFAR and glutamine to IGP, AICAR and glutamate. The HisH subunit catalyzes the hydrolysis of glutamine to glutamate and ammonia as part of the synthesis of IGP and AICAR. The resulting ammonia molecule is channeled to the active site of HisF.
  Evidence for the pathway: by sequence model
Step 6 of 9: Imidazoleglycerol-phosphate dehydratase, gene hisB (Pro_0313), UniProt Q7VDQ5, EC 4.2.1.19
  D-erythro-1-(imidazol-4-yl)glycerol 3-phosphate = 3-(imidazol-4-yl)-2-oxopropyl phosphate + H2O [RHEA:11040]
  Location: Cytoplasm
  Evidence for the pathway: by sequence model
Step 9 of 9: Histidinol dehydrogenase, gene hisD (Pro_1643), UniProt Q7VA26, EC 1.1.1.23
  L-histidinol + 2 NAD(+) + H2O = L-histidine + 2 NADH + 3 H(+) [RHEA:20641]
  Cofactors: Zn(2+)
  Evidence for the pathway: by sequence model
